Curated chemical-gene interactions, Comparative Toxicogenomics Database
Organism: Oryctolagus cuniculus

Effects on cell and tissue processes:
- the compound results in decreased translation, in Reticulocytes (PMID 27992464)

Compound: butylbenzyl phthalate (MeSH C027561)
